SIRT1 during neurogenesis
Role of Sirtuins in Stem Cell Differentiation. R.M. Rodriguez, et al. Genes Cancer. 2013 Mar;4(3-4):105-111. PMC3764466, F1

SIRT1 during neurogenesis. SIRT1 disruption alters the differentiation potential of neural progenitor cells (NPCs). Two different models have been proposed. (A) In NPCs under differentiation conditions, SIRT1 transiently translocates to the nucleus, where it interacts with N-CoR. The N-CoR/SIRT1 complex binds to the promoter region of the Hes1 gene, a downstream target of the Notch signaling pathway, promoting neuronal differentiation. (B) Differentiation potential of NPCs is affected by the redox status via SIRT1 activation. In a reducing environment, Hes1 recruits transcription activators such as CREB binding protein (CBP) to the Mash1 promoter, a key transcription factor during neuronal differentiation. Under oxidizing conditions, Hes1 recruits SIRT1 to the Mash1 promoter, inducing histone deacetylation. This represses the transcription of Mash1 and promotes astroglial differentiation.

Automatic matches of the figure's words to Homo sapiens gene names (unchecked): SIRT1, HES1, GATD3, ASCL1, CREBBP, EIF4E, OPN1LW, PAG1, PCBP4, NCOR1
